FRS3 (fibroblast growth factor receptor substrate 3)
Signalling relations curated in SPIKE. Organism: Homo sapiens.

- Interacts with: KARS1 (IP) [PMID 16169070]